SCGB2A2 (Homo sapiens): relations recorded in Comparative Toxicogenomics Database

SCGB2A2 is affected by 17beta-estradiol [PMID 17404688, 18191855]; 2,3,7,8-tetrachlorodibenzodioxine [PMID 21296121]; Arsenic Trioxide [PMID 15761015]; all-trans-retinoic acid [PMID 23830798]; benzo[a]pyrene [PMID 27901495]; nickel atom [PMID 24768652, 25583101]; progesterone [PMID 17404688]; zoledronic acid [PMID 24714768].